A KEGG ortholog group

Reactions catalysed
* 3'-Phosphoadenylyl sulfate + Dermatan <=> Adenosine 3',5'-bisphosphate + Dermatan 4-sulfate (R10873)

Pathways
* Glycosaminoglycan biosynthesis - chondroitin sulfate / dermatan sulfate (map00532)

Diseases
* Ehlers-Danlos syndrome musculocontractural type (H02246)

Functional classification
* KEGG Orthology (KO) > Brite Hierarchies > Protein families: metabolism > Glycosyltransferases
* Enzymes > 2. Transferases > 2.8  Transferring sulfur-containing groups > 2.8.2  Sulfotransferases > 2.8.2.35  dermatan 4-sulfotransferase
* Glycosyltransferases > Unclassified > Sulfotransferases

The ortholog described above: dermatan 4-sulfotransferase 1
KEGG ortholog K08105
Symbol: D4ST1
EC: 2.8.2.35

Genes in model organisms
* Homo sapiens (human): CHST14
* Mus musculus (house mouse): Chst14
* Rattus norvegicus (rat): Chst14
* Danio rerio (zebrafish): chst14

Cross-references
* GO: 0001537

References
* Evers MR et al. Molecular cloning and characterization of a dermatan-specific N-acetylgalactosamine 4-O-sulfotransferase. J Biol Chem 276:36344-53 (2001) doi:10.1074/jbc.M105848200
